CANX (Homo sapiens): relations recorded in PhosphoSitePlus

CANX has its phosphorylation controlled by CDK1 [PMID 9642293, 12687620, 16083285, 16565220, 16674116, 17081983 and 69 more]; MAPK3 [PMID 9642293, 12687620, 16083285, 16565220, 16674116, 17081983 and 69 more].